Reaction: GDP (MNXM1103285) + an acyl-CoA (MNXM729257) + phosphate (MNXM9) = GTP (MNXM1103553) + CoA (MNXM727276) + a carboxylate (MNXM739611)
Not balanced or not checked.
Compounds:
- GDP (MNXM1103285; chebi:58189), C10H12N5O11P2, charge -3, SMILES NC1=NC2=C(N=CN2[C@@H]2O[C@H](COP(=O)([O-])OP(=O)([O-])[O-])[C@@H](O)[C@H]2O)C(=O)N1
- an acyl-CoA (MNXM729257; chebi:58342), C22H31N7O17P3S*, charge -4, SMILES [*]C(=O)SCCNC(=O)CCNC(=O)[C@H](O)C(C)(C)COP(=O)([O-])OP(=O)([O-])OC[C@H]1O[C@@H](N2C=NC3=C2N=CN=C3N)[C@H](O)[C@@H]1OP(=O)([O-])[O-]
- phosphate (MNXM9; chebi:43474), HO4P, charge -2, SMILES [H]OP(=O)([O-])[O-]
- GTP (MNXM1103553; chebi:37565), C10H12N5O14P3, charge -4, SMILES NC1=NC2=C(N=CN2[C@@H]2O[C@H](COP(=O)([O-])OP(=O)([O-])OP(=O)([O-])[O-])[C@@H](O)[C@H]2O)C(=O)N1
- CoA (MNXM727276; chebi:57287), C21H32N7O16P3S, charge -4, SMILES CC(C)(COP(=O)([O-])OP(=O)([O-])OC[C@H]1O[C@@H](N2C=NC3=C2N=CN=C3N)[C@H](O)[C@@H]1OP(=O)([O-])[O-])[C@@H](O)C(=O)NCCC(=O)NCCS
- a carboxylate (MNXM739611; chebi:29067), CO2*, charge -1, SMILES [*]C(=O)[O-]

The same reaction in each source database:
- Rhea: a carboxylate + GTP + CoA = an acyl-CoA + GDP + phosphate

Names: acid--CoA ligase (GDP-forming)
EC numbers: 6.2.1.10 (acid--CoA ligase (GDP-forming))
Source identifiers: Rhea 10968
MetaNetX MNXR165437
